Organism: Moraxellaceae
Source: RegPrecise 3
Regulator type: Transcription factor
Genomes: Acinetobacter sp. ADP1 (3 genes); Acinetobacter baumannii AB0057 (2 genes)
Most common sites: TTGGCTCT-(16)-GTGGCTCT-(5)-GTTGACGC, TTGGCTCT-(16)-ATGGCTCT-(5)-ATTGAGAC, TTGGCTCT-(16)-GTGGCTCT-(5)-GTTGGCAT

Regulated gene orthologs, most conserved first:
- gabT (Gamma-aminobutyrate:alpha-ketoglutarate aminotransferase (EC 2.6.1.19)): 2 of 2 genomes (ACIAD3446, AB57_3728)
- gabD (Succinate-semialdehyde dehydrogenase [NADP+] (EC 1.2.1.16)): 2 of 2 genomes (ACIAD3445, AB57_3727)
- gabP (Gamma-aminobutyrate permease): 1 of 2 genomes (ACIAD3448)

Regulog: GabR - Moraxellaceae
Biological process: Gamma-aminobutyrate utilization
Effector: Gamma-aminobutyric acid
Regulator family: GntR/MocR
